# ZMYM2
Organism: Homo sapiens
Identifier: Q9UBW7
Protein name: Zinc finger MYM-type protein 2

Regulation collected from pathway and interaction resources:
FGFR1 (Fibroblast growth factor receptor 1) acts on ZMYM2 [HINT, PhosphoSite, iPTMnet; PMID 10480903, 10935490]
PLK1 (Serine/threonine-protein kinase PLK1) inhibits ZMYM2 [PhosphoSite, SIGNOR, iPTMnet; PMID 25855382]
Transcription factors without a cited paper, each regulates transcription of ZMYM2: E2F1 [PAZAR, RegNetwork, TRED, DoRothEA confidence A]
Phosphorylation at Ser303 by PLK1 [PhosphoSite, SIGNOR; PMID 25855382]
Phosphorylation at Ser305 by PLK1 [PhosphoSite, SIGNOR; PMID 25855382]
Phosphorylation at Ser309 by PLK1 [PhosphoSite, SIGNOR; PMID 25855382]
Phosphorylation at Tyr502 by FGFR1 [PhosphoSite]
Phosphorylation at Tyr557 by FGFR1 [PhosphoSite]
Phosphorylation at Tyr595 by FGFR1 [PhosphoSite]
Phosphorylation at Tyr605 by FGFR1 [PhosphoSite]
Phosphorylation at Tyr680 by FGFR1 [PhosphoSite]
Phosphorylation at Tyr683 by FGFR1 [PhosphoSite]
Phosphorylation at Tyr729 by FGFR1 [PhosphoSite]
Binding partners, no direction known: CEBPE [HPRD, InnateDB, Lit-BM-17; PMID 15588942]; CREB1 [SPIKE; PMID 20936779]; FOXP1 [BioGRID, HINT; PMID 32891193, 29365100]; FUS [HPRD, SPIKE; PMID 15975576]; HNRNPA2B1 [HPRD, SPIKE; PMID 15975576]; HNRNPH3 [HPRD, SPIKE; PMID 15975576]; PTBP1 [HPRD, SPIKE; PMID 15975576]; SFPQ [HPRD, SPIKE; PMID 15975576]; SKIL [HPRD, SPIKE; PMID 15231748]; SMAD4 [HPRD, SPIKE; PMID 15231748]; SNIP1 [HPRD, SPIKE; PMID 15231748]; SREBF2 [SPIKE; PMID 20936779]; SUMO2 [HINT, Lit-BM-17; PMID 16524884, 18806873, 19394292, 25133527, 32786267]; UBE2A [HPRD, Lit-BM-17; PMID 12776193]; UBE2I [SPIKE; PMID 20936779]; UBTF [HPRD, SPIKE; PMID 15975576]

Intercellular roles and location: intracellular, transmembrane